# riboflavin kinase (FMN1, UniProt Q03778)

Organism: Saccharomyces cerevisiae S288C
EC: 2.7.1.26

## Reactions catalysed
Adenosine triphosphate + Riboflavin => Adenosine diphosphate + Flavin Mononucleotide

## Function
Catalyzes the phosphorylation of riboflavin (vitamin B2) to form flavin mononucleotide (FMN) coenzyme.